anthranilate 1,2-dioxygenase ferredoxin component
KEGG ortholog K18248
Symbol: andAb

[Reactions catalysed]
- Anthranilate + Oxygen + NADH + H+ <=> Catechol + Ammonia + CO2 + NAD+ (R00823)
- Anthranilate + Oxygen + NADPH + H+ <=> Catechol + Ammonia + CO2 + NADP+ (R00825)

[Pathways]
- Aminobenzoate degradation (map00627)
- Metabolic pathways (map01100)
- Microbial metabolism in diverse environments (map01120)

[Modules]
- Anthranilate degradation, anthranilate => catechol (M00637)

[Functional classification]
- Dioxygenases [br01602.html] > Dioxygenases in aromatic ring cleavage

[Cross-references]
- COG: COG2146

[References]
- Chang HK et al. Characterization and regulation of the genes for a novel anthranilate 1,2-dioxygenase from Burkholderia cepacia DBO1. J Bacteriol 185:5871-81 (2003) doi:10.1128/JB.185.19.5871-5881.2003
